maltose alpha-D-glucosylmutase
KEGG reaction R01557

Equation:
Maltose <=> alpha,alpha-Trehalose

Compounds:
  Maltose (C00208, C12H22O11)
  alpha,alpha-Trehalose (C01083, C12H22O11)

Substrate-product pairs:
  Maltose / alpha,alpha-Trehalose (RC01816)

Pathways:
  Starch and sucrose metabolism (map00500)
  Metabolic pathways (map01100)

Enzymes:
  maltose alpha-D-glucosyltransferase (EC 5.4.99.16)

Orthologs:
  maltose alpha-D-glucosyltransferase / alpha-amylase (treS, K05343)

Comment:
  Same as: R06218

Cross-references:
  RHEA: 15148
